Protein-glucosylgalactosylhydroxylysine glucosidase (gene PGGHG, UniProt F1NZI4, HMDBP12645); also called Acid trehalase-like protein 1

Organism: Gallus gallus
EC: 3.2.1.107
Specific function: Catalyzes the hydrolysis of glucose from the disaccharide unit linked to hydroxylysine residues of collagen and collagen-like proteins.
Domains: Glyco_hydro_65m (PF03632)

Associated metabolites:
beta-D-galactosyl

Gene Ontology:
Biological process: carbohydrate metabolic process
Cellular component: cytosol
Molecular function: protein-glucosylgalactosylhydroxylysine glucosidase activity; hydrolase activity, hydrolyzing O-glycosyl compounds

References:
PMID 26682924, PMID 15592404